# syntaxin-binding protein 3
KEGG ortholog K15301
Symbol: STXBP3, MUNC18-3

[Functional classification]
* KEGG Orthology (KO) > Brite Hierarchies > Protein families: genetic information processing > Membrane trafficking
* KEGG Orthology (KO) > Brite Hierarchies > Protein families: signaling and cellular processes > Exosome
* Membrane trafficking > SNARE > SNARE associated proteins > Syntaxin-binding proteins
* Exosome > Exosomal proteins > Exosomal proteins of haemopoietic cells  (B-cell, T-cell, DC-cell, reticulocyte, and mast cell)

[Genes in model organisms]
* Homo sapiens (human): STXBP3
* Mus musculus (house mouse): Stxbp3
* Rattus norvegicus (rat): Stxbp3
* Danio rerio (zebrafish): stxbp3

[Cross-references]
* GO: 0017075

[References]
* Toonen RF and Verhage M. Vesicle trafficking: pleasure and pain from SM genes. Trends Cell Biol 13:177-86 (2003) doi:10.1016/S0962-8924(03)00031-X
* Tellam JT et al. Molecular identification of two novel Munc-18 isoforms expressed in non-neuronal tissues. J Biol Chem 270:5857-63 (1995) PMID:7890715
